Organism: Homo sapiens

Subunits:
Histone deacetylase 1 (HDAC1, UniProt Q13547), EC 3.5.1.98. Responsible for the deacetylation of lysine residues on the N-terminal part of the core histones (H2A, H2B, H3 and H4). Histone deacetylation gives a tag for epigenetic repression and plays an important role in transcriptional regulation, cell cycle progression and developmental events. Histone deacetylases act via the formation of large multiprotein complexes. Deacetylates SP proteins, SP1 and SP3, and regulates their function. Component of the BRG1-RB1-HDAC1 complex, which negatively regulates the CREST-mediated transcription in resting neurons. Upon calcium stimulation, HDAC1 is released from the complex and CREBBP is recruited, which facilitates transcriptional activation. Deacetylates TSHZ3 and regulates its transcriptional repressor activity. Deacetylates 'Lys-310' in RELA and thereby inhibits the transcriptional activity of NF-kappa-B. Deacetylates NR1D2 and abrogates the effect of KAT5-mediated relieving of NR1D2 transcription repression activity. Component of a RCOR/GFI/KDM1A/HDAC complex that suppresses, via histone deacetylase (HDAC) recruitment, a number of genes implicated in multilineage blood cell development. Involved in CIART-mediated transcriptional repression of the circadian transcriptional activator: CLOCK-ARNTL/BMAL1 heterodimer. Required for the transcriptional repression of circadian target genes, such as PER1, mediated by the large PER complex or CRY1 through histone deacetylation.
Paired amphipathic helix protein Sin3a (SIN3A, UniProt Q96ST3). Acts as a transcriptional repressor. Corepressor for REST. Interacts with MXI1 to repress MYC responsive genes and antagonize MYC oncogenic activities. Also interacts with MXD1-MAX heterodimers to repress transcription by tethering SIN3A to DNA. Acts cooperatively with OGT to repress transcription in parallel with histone deacetylation. Involved in he control of the circadian rhythms. Required for the transcriptional repression of circadian target genes, such as PER1, mediated by the large PER complex through histone deacetylation.
Ski oncogene (SKI, UniProt P12755). May play a role in terminal differentiation of skeletal muscle cells but not in the determination of cells to the myogenic lineage. Functions as a repressor of TGF-beta signaling.
Mothers against decapentaplegic homolog 3 (SMAD3, UniProt P84022). Receptor-regulated SMAD (R-SMAD) that is an intracellular signal transducer and transcriptional modulator activated by TGF-beta (transforming growth factor) and activin type 1 receptor kinases. Binds the TRE element in the promoter region of many genes that are regulated by TGF-beta and, on formation of the SMAD3/SMAD4 complex, activates transcription. Also can form a SMAD3/SMAD4/JUN/FOS complex at the AP-1/SMAD site to regulate TGF-beta-mediated transcription. Has an inhibitory effect on wound healing probably by modulating both growth and migration of primary keratinocytes and by altering the TGF-mediated chemotaxis of monocytes. This effect on wound healing appears to be hormone-sensitive. Regulator of chondrogenesis and osteogenesis and inhibits early healing of bone fractures. Positively regulates PDPK1 kinase activity by stimulating its dissociation from the 14-3-3 protein YWHAQ which acts as a negative regulator.

Enzyme or complex: SMAD3-cSKI-SIN3A-HDAC1 complex